Clenbuterol
organism not stated, Comparative Toxicogenomics Database, MeSH D002976

Interactions in context:
- Clenbuterol binds to and results in increased activity of ADRB2 protein (PMID 10898105, 15021963, 15178407)
